Organism: Homo sapiens

Subunits
AT-rich interactive domain-containing protein 1A (ARID1A, UniProt O14497). Involved in transcriptional activation and repression of select genes by chromatin remodeling (alteration of DNA-nucleosome topology). Binds DNA non-specifically. Belongs to the neural progenitors-specific chromatin remodeling complex (npBAF complex) and the neuron-specific chromatin remodeling complex (nBAF complex). During neural development a switch from a stem/progenitor to a post-mitotic chromatin remodeling mechanism occurs as neurons exit the cell cycle and become committed to their adult state. The transition from proliferating neural stem/progenitor cells to post-mitotic neurons requires a switch in subunit composition of the npBAF and nBAF complexes. As neural progenitors exit mitosis and differentiate into neurons, npBAF complexes which contain ACTL6A/BAF53A and PHF10/BAF45A, are exchanged for homologous alternative ACTL6B/BAF53B and DPF1/BAF45B or DPF3/BAF45C subunits in neuron-specific complexes (nBAF). The npBAF complex is essential for the self-renewal/proliferative capacity of the multipotent neural stem cells. The nBAF complex along with CREST plays a role regulating the activity of genes essential for dendrite growth (By similarity).
CREB-binding protein (CREBBP, UniProt Q92793), EC 2.3.1.48. Acetylates histones, giving a specific tag for transcriptional activation. Also acetylates non-histone proteins, like NCOA3 and FOXO1. Binds specifically to phosphorylated CREB and enhances its transcriptional activity toward cAMP-responsive genes. Acts as a coactivator of ALX1 in the presence of EP300.
Histone acetyltransferase p300 (EP300, UniProt Q09472), EC 2.3.1.48. Functions as histone acetyltransferase and regulates transcription via chromatin remodeling. Acetylates all four core histones in nucleosomes. Histone acetylation gives an epigenetic tag for transcriptional activation. Mediates cAMP-gene regulation by binding specifically to phosphorylated CREB protein. Also functions as acetyltransferase for nonhistone targets. Acetylates 'Lys-131' of ALX1 and acts as its coactivator in the presence of CREBBP. Acetylates SIRT2 and is proposed to indirectly increase the transcriptional activity of TP53 through acetylation and subsequent attenuation of SIRT2 deacetylase function. Acetylates HDAC1 leading to its inactivation and modulation of transcription. Acts as a TFAP2A-mediated transcriptional coactivator in presence of CITED2. Plays a role as a coactivator of NEUROD1-dependent transcription of the secretin and p21 genes and controls terminal differentiation of cells in the intestinal epithelium. Promotes cardiac myocyte enlargement. Can also mediate transcriptional repression. Binds to and may be involved in the transforming capacity of the adenovirus E1A protein. In case of HIV-1 infection, it is recruited by the viral protein Tat. Regulates Tat's transactivating activity and may help inducing chromatin remodeling of proviral genes. Acetylates FOXO1 and enhances its transcriptional activity.
Transcription activator BRG1 (SMARCA4, UniProt P51532), EC 3.6.4.-. Transcriptional coactivator cooperating with nuclear hormone receptors to potentiate transcriptional activation. Component of the CREST-BRG1 complex, a multiprotein complex that regulates promoter activation by orchestrating a calcium-dependent release of a repressor complex and a recruitment of an activator complex. In resting neurons, transcription of the c-FOS promoter is inhibited by BRG1-dependent recruitment of a phospho-RB1-HDAC repressor complex. Upon calcium influx, RB1 is dephosphorylated by calcineurin, which leads to release of the repressor complex. At the same time, there is increased recruitment of CREBBP to the promoter by a CREST-dependent mechanism, which leads to transcriptional activation. The CREST-BRG1 complex also binds to the NR2B promoter, and activity-dependent induction of NR2B expression involves a release of HDAC1 and recruitment of CREBBP. Belongs to the neural progenitors-specific chromatin remodeling complex (npBAF complex) and the neuron-specific chromatin remodeling complex (nBAF complex). During neural development a switch from a stem/progenitor to a post-mitotic chromatin remodeling mechanism occurs as neurons exit the cell cycle and become committed to their adult state. The transition from proliferating neural stem/progenitor cells to post-mitotic neurons requires a switch in subunit composition of the npBAF and nBAF complexes. As neural progenitors exit mitosis and differentiate into neurons, npBAF complexes which contain ACTL6A/BAF53A and PHF10/BAF45A, are exchanged for homologous alternative ACTL6B/BAF53B and DPF1/BAF45B or DPF3/BAF45C subunits in neuron-specific complexes (nBAF). The npBAF complex is essential for the self-renewal/proliferative capacity of the multipotent neural stem cells. The nBAF complex along with CREST plays a role regulating the activity of genes essential for dendrite growth. SMARCA4/BAF190A may promote neural stem cell self-renewal/proliferation by enhancing Notch-dependent proliferative signals, while concurrently making the neural stem cell insensitive to SHH-dependent differentiating cues (By similarity). Acts as a corepressor of ZEB1 to regulate E-cadherin transcription and is required for induction of epithelial-mesenchymal transition (EMT) by ZEB1.
SWI/SNF-related matrix-associated actin-dependent regulator of chromatin subfamily B member 1 (SMARCB1, UniProt Q12824). Core component of the BAF (hSWI/SNF) complex. This ATP-dependent chromatin-remodeling complex plays important roles in cell proliferation and differentiation, in cellular antiviral activities and inhibition of tumor formation. The BAF complex is able to create a stable, altered form of chromatin that constrains fewer negative supercoils than normal. This change in supercoiling would be due to the conversion of up to one-half of the nucleosomes on polynucleosomal arrays into asymmetric structures, termed altosomes, each composed of 2 histones octamers. Stimulates in vitro the remodeling activity of SMARCA4/BRG1/BAF190A. Involved in activation of CSF1 promoter. Belongs to the neural progenitors-specific chromatin remodeling complex (npBAF complex) and the neuron-specific chromatin remodeling complex (nBAF complex). During neural development a switch from a stem/progenitor to a post-mitotic chromatin remodeling mechanism occurs as neurons exit the cell cycle and become committed to their adult state. The transition from proliferating neural stem/progenitor cells to post-mitotic neurons requires a switch in subunit composition of the npBAF and nBAF complexes. As neural progenitors exit mitosis and differentiate into neurons, npBAF complexes which contain ACTL6A/BAF53A and PHF10/BAF45A, are exchanged for homologous alternative ACTL6B/BAF53B and DPF1/BAF45B or DPF3/BAF45C subunits in neuron-specific complexes (nBAF). The npBAF complex is essential for the self-renewal/proliferative capacity of the multipotent neural stem cells. The nBAF complex along with CREST plays a role regulating the activity of genes essential for dendrite growth (By similarity). Plays a key role in cell-cycle control and causes cell cycle arrest in G0/G1.
SWI/SNF complex subunit SMARCC1 (SMARCC1, UniProt Q92922). Involved in transcriptional activation and repression of select genes by chromatin remodeling (alteration of DNA-nucleosome topology). May stimulate the ATPase activity of the catalytic subunit of the complex. Belongs to the neural progenitors-specific chromatin remodeling complex (npBAF complex) and the neuron-specific chromatin remodeling complex (nBAF complex). During neural development a switch from a stem/progenitor to a post-mitotic chromatin remodeling mechanism occurs as neurons exit the cell cycle and become committed to their adult state. The transition from proliferating neural stem/progenitor cells to post-mitotic neurons requires a switch in subunit composition of the npBAF and nBAF complexes. As neural progenitors exit mitosis and differentiate into neurons, npBAF complexes which contain ACTL6A/BAF53A and PHF10/BAF45A, are exchanged for homologous alternative ACTL6B/BAF53B and DPF1/BAF45B or DPF3/BAF45C subunits in neuron-specific complexes (nBAF). The npBAF complex is essential for the self-renewal/proliferative capacity of the multipotent neural stem cells. The nBAF complex along with CREST plays a role regulating the activity of genes essential for dendrite growth (By similarity).
SWI/SNF complex subunit SMARCC2 (SMARCC2, UniProt Q8TAQ2). Involved in transcriptional activation and repression of select genes by chromatin remodeling (alteration of DNA-nucleosome topology). Can stimulate the ATPase activity of the catalytic subunit of these complexes. May be required for CoREST dependent repression of neuronal specific gene promoters in non-neuronal cells. Belongs to the neural progenitors-specific chromatin remodeling complex (npBAF complex) and the neuron-specific chromatin remodeling complex (nBAF complex). During neural development a switch from a stem/progenitor to a post-mitotic chromatin remodeling mechanism occurs as neurons exit the cell cycle and become committed to their adult state. The transition from proliferating neural stem/progenitor cells to post-mitotic neurons requires a switch in subunit composition of the npBAF and nBAF complexes. As neural progenitors exit mitosis and differentiate into neurons, npBAF complexes which contain ACTL6A/BAF53A and PHF10/BAF45A, are exchanged for homologous alternative ACTL6B/BAF53B and DPF1/BAF45B or DPF3/BAF45C subunits in neuron-specific complexes (nBAF). The npBAF complex is essential for the self-renewal/proliferative capacity of the multipotent neural stem cells. The nBAF complex along with CREST plays a role regulating the activity of genes essential for dendrite growth (By similarity).

Enzyme or complex: p300-CBP-p270-SWI/SNF complex